A pathway in Bos taurus.

How the pathway is wired:
- FBXO32 needs TNF (Expression TNF --+> FBXO32; TNFalpha acts via p38 MAPK to stimulate expression of the ubiquitin ligase atrogin1/MAFbx in skeletal muscle.; PMID 16452991)
- TNF leads to serotonin (Mol Transport TNF ---> serotonin; RESULTS Stimulation of 5-HT Uptake in RN46A Cells by IL-1 b and TNFa IL-1 b ex erted a concen trationand tim e-dependen t sti mulation of 5-HT trans port activ ity in cultured RN46A cells (Figure 1a and b).; PMID 16452991)
- MAPK14 needs TNF (dashed line; Regulation TNF --+> MAPK14; Western blots showed that IL-1 b and TNFa activated p38 MAPK, in an SB203580-sensitive manner.; PMID 16452991)
- MAPK14 leads to TNFRSF11B (Expression MAPK14 --+> TNFRSF11B; Inflammatory cytokines activate p38 MAPK to induce osteoprotegerin synthesis by MG-63 cells.; PMID 16452991)
- MAPK14 leads to SLC6A4 (dashed line; Regulation MAPK14 ---> SLC6A4; 18317590 Tonic activation p38 MAPK signal ing pathways, without direct phosphorylation of the transporter, controls basal surface SERT expression levels, whereas acute p38 MAPK activation induces trafficking-independent stimulation of SERT transport activity (12, 16).; PMID 18317590)
- SLC6A4 needs MAPK14 (dashed line; Regulation MAPK14 --+> SLC6A4; 16452991 We have demonstrated that activation of p38 mitogen-activated protein kinase (MAPK) induces a catalytic activation of the serotonin transporter (SERT) arising from a reduction in the SERT K m for 5-hydroxytryptamine (5-HT).; PMID 16452991)
- SLC6A4 needs MAPK14 (Expression MAPK14 --+> SLC6A4; 15774771 Theseresults suggest that whereas PKC is involved in regulatedexpression of SERT, p38 MAPK may be involved in main-taining normal/basal expression of SERT; PMID 15774771)
- MAPK14 leads to SLC6A4
- SLC6A4 needs MAPK14 (dashed line; MolTransport MAPK14 --+> SLC6A4; 18317590 Tonic activation p38 MAPK signal ing pathways, without direct phosphorylation of the transporter, controls basal surface SERT expression levels, whereas acute p38 MAPK activation induces trafficking-independent stimulation of SERT transport activity (12, 16).; PMID 18317590)
- MAPK14 leads to serotonin (MolTransport MAPK14 ---> serotonin; 15155839 NECA treatments also lead to activation of p38 MAPK, and p38MAPK inhibitors block NECA stimulation of 5-HT uptake. 16055563 Altered PKG p38 MAPK sensitivity of 56Ala is evident in native lymphocytes and may involve altered transporter phosphorylation. ( A ) Lymphocytes were genotyped and cultured as described in Materials and Methods and assessed for 5-HT uptake regulation as described for transfected HeLacells.; PMID 15155839, 16055563)
- MAPK14 leads to CDC25C (ProtModification MAPK14 ---> CDC25C; Phosphorylation of Cdc25 and tuberin by p38 MAPK enhances interac-tion of these proteins with 14-3-3 [58,59] .; PMID 15963952)
- MAPK14 leads to TSC2 (ProtModification MAPK14 ---> TSC2; Phosphorylation of Cdc25 and tuberin by p38 MAPK enhances interac-tion of these proteins with 14-3-3 [58,59] .; PMID 15963952)
- SLC6A4 leads to L-tryptophan (MolTransport SLC6A4 ---> L-tryptophan; Serotonin transporter polymorphism mediates vulnerability to loss of incentivemotivation following acute tryptophan depletion.; PMID 17067279)
- SLC6A4 leads to serotonin (MolSynthesis SLC6A4 ---> serotonin; The active transport of 5-HT byplatelet SERT is thought to be important in maintaining thecirculating concentration of 5-HT below the levels required toactivate vascular smooth cells and platelet 5-HT receptors(Stoltz, 1985; Nemeroff et al., 1998; Musselman et al., 2002).Therefore, the above-mentioned findings suggest that SERTfunction in platelets may be regulated by kinases and phos-phatases linked to endogenous receptors and that this regu-lation may play a role in maintaining blood 5-HT levels.; PMID 15774771)
- SLC6A4 leads to serotonin (Mol Transport SLC6A4 ---> serotonin; 15774771 Early studies using heterologously expressed hSERTin HEK-293 cells showed that -PMA increased SERT phosphorylation with parallel decreases in the V max for uptake of 5-HT and surface SERT density (Qian et al., 1997; Ramamoorthy et al., 1998a). 18445122 In the absence of nNOS, SERT may remain at the cell surface or target the plasma membrane through a constitutive pathway and thus exhibit theobserved elevations in basal 5-HT transport activity.; PMID 15774771, 18445122)
- SLC6A4 inhibits MAPK14 (dashed line; Regulation SLC6A4 ---| MAPK14; 16803896 Recent reportsalso show that cell surface levels of SERT can be modified byprotein kinase G (PKG) activation and p38 MAPK inactivation(36).; PMID 16803896)
- SLC6A2 needs AGT (Expression AGT --+> SLC6A2; 14697674 Angiotensin II increases surface NET expression on brainstem neurons in vitro. 15963952 Depolarization and angiotensin II rapidly increase surface NET expression in primary brainstemcultures [19,20] .; PMID 15963952, 14697674)
- AGT leads to noradrenaline (Mol Synthesis AGT ---> noradrenaline; 14697674 Norepinephrine metabolism in neuronal cultures is increased by angiotensin II.Am.; PMID 14697674)
- SLC6A2 leads to dopamine (Mol Synthesis SLC6A2 ---> dopamine; 15103690 Given the ability of NET to transport DA (Horn, 1973; Raiteri et al., 1977; Gu et al., 1996), one probable mechanism by which NET inhibitors might increase DA levels is by blocking an important clearance mechanism for DA; PMID 15103690)
- SLC6A2 leads to dopamine (Mol Transport SLC6A2 ---> dopamine; 16452680 However, one would expect NE axons to express more plasmalemmal NET to facilitate DA uptake. 15103690 Given the ability of NET to transport DA (Horn, 1973; Raiteri et al., 1977; Gu et al., 1996), one probable mechanism by which NET inhibitors might increase DA levels is by blocking an important clearance mechanism for DA 14566944 One potentialmechanism may rely on the ability of NET to transport DA(Horn, 1973; Raiteri et al., 1977; Gu et al., 1996).; PMID 16452680, 15103690, 14566944)
- TH needs SLC6A2 (Expression SLC6A2 --+> TH; 16452680 (Tissue: cortex, CellType: neural, CellLineName: NE) If NET and TH localization are linked to activity states, then chronic stress should increase plasmalemmal NET and TH expression, thus altering the dynamics of NE transmission and impacting cognition and affect.; PMID 16452680)
- SLC6A2 leads to noradrenaline (Mol Transport SLC6A2 ---> noradrenaline; 12805287 The norepinephrine transporter (NET) mediates reuptake of norepinephrine released from neurons, and, as such, it is an importantregulator of noradrenergic neurotransmission. 14566944 It will be important in future studies to determine the exactconditions under which cytoplasmic NET is mobilized tothe plasma membrane of PFC NE axons.; PMID 12805287, 14566944)
- SLC6A2 needs TH (Expression TH --+> SLC6A2,; 16452680 (Tissue: cortex, CellType: neural, CellLineName: NE) If NET and TH localization are linked to activity states, then chronic stress should increase plasmalemmal NET and TH expression, thus altering the dynamics of NE transmission and impacting cognition and affect.; PMID 16452680)
- TH leads to catecholamines (Mol Synthesis TH ---> catecholamines; These observations have always been difficult to understand, given that TH is readily detected in LC cell bodies (Pickel et al., 1975b) and that catecholamine synthesis requires TH.; PMID 16452680)
- PVRL2 (NECTIN2) leads to dopamine (Mol Transport PVRL2 ---> dopamine; 18614672 C , D , Representative traces illustrating AMPH evoked DA release in hDAT cells (black) is blocked by 10 M MPH ( C )o r1 0 M cocaine ( D ), whereas 10 M AMPH blocks basal DA efflux in hDAT A559V cells (red) with no further reductions evident with addition of MPH or cocaine.; PMID 18614672)
- IL1R1 inhibits IL1B (Regulation IL1R1 ---| IL1B; IL-1ra (10 ng/ ml) completely blocked IL-1 b but not anisomycin-induced 5-HT uptake in both (a) midbrain and (b) striatum.; PMID 16452991)
- IL1B leads to serotonin (MolTransport IL1B ---> serotonin; 16452991 Stimulation of 5-HT Uptake in Mouse Synaptosomes by IL-1 b and TNFa To assess the relevanc e o f o u r findings with cultured raphe cells for native bra in system s, synapto somes were prepared from midbra in and striatu m o f C57B L/6 mice and treat ed with IL-1 b or TNFa; PMID 16452991)
- MAPK14 needs IL1B (dashed line; Regulation IL1B --+> MAPK14; Western blots showed that IL-1 b and TNFa activated p38 MAPK, in an SB203580-sensitive manner.; PMID 16452991)
- INTB3 (ITGB3) leads to serotonin (Mol Transport ITGB3 ---> serotonin; Remark ably, homozygous disruption of Itgb3 led to an approximately 70% decrease in 5-HT uptake (2-tailed, unpaired Student's t test, P < 0.05, n = 5; Figure 2C).; PMID 18317590)
- HRH3 leads to noradrenaline (Mol Transport HRH3 ---> noradrenaline; 12196911 Activation of histamine H3-receptors inhibits carrier-mediated norepinephrine release during protracted myocardial ischemia. 18674600 Hatta E, Yasuda K, Levi R (1997) Activation of histamine H 3 receptors inhibits carrier-mediated norepinephrine release in a human model of protracted myocardial ischemia.; PMID 12196911, 18674600)
- ADORA2A leads to serotonin (Mol Transport ADORA2A ---> serotonin; Mirtazapine is a 2 -receptor antagonist that increases presynaptic release of both serotonin and norepinephrine (de Boer 1996) and is also a 5HT 2 and 5HT 3 antagonist.; PMID 12361670)
- TGFB1I1 -- SLC6A4 (Binding SLC6A4 ---- TGFB1I1; 16803896 Associations of SERT with Hic-5 are evident in brain synaptosomes, suggesting the existence of parallel mechanisms operating to regulate SERT at serotonergic synapses.; PMID 16803896)
- TGFB1I1 inhibits SLC6A4 (dashed line; Regulation TGFB1I1 ---| SLC6A4; 16803896 Hic-5 may compete with otherproteins like MacMARKS that stabilize SERT localization tothe MS leading to SERT inactivation and eventually transporterendocytosis.; PMID 16803896)
- SLC6A4 needs Phorbol ester (dashed line; Regulation Phorbol ester --+> SLC6A4; External 5HT can suppress phorbol ester-induced SERT phosphorylation and internalization, providinga mechanism to tune SERT capacity to the demands of 5HTrelease (34).; PMID 16803896)
- HEPES inhibits SLC5A7 (Mol Transport HEPES ---| SLC5A7; Thus, the possibility exists that HEPES could cause pH-dependent inhibition of hCHT current (Ming et al., 2002).; PMID 17005849)
- HEPES inhibits SLC6A4 (Regulation HEPES ---| SLC6A4; Ming L, Farley RA, Lester HA (2002) Voltage-dependent transient currents of human and rat 5-HT transporters (SERT) are blocked by HEPES and ion channel ligands.; PMID 17005849)
- SLC5A7 leads to Hemicholinium-3 (Mol Transport SLC5A7 ---> Hemicholinium-3; Constitutive leak currents through hCHT depolarize oocytes The selective blocker HC-3 reveals a leak current through hCHT in the absence of choline.; PMID 17005849)
- citalopram inhibits SLC6A4 (dashed line; Regulation citalopram ---| SLC6A4; 16803896 The activation and MS localizationof SERT are inhibited by citalopram, leading to an accumulation of SERTs inthe cytoskeletal-associated fractions and concomitant increase in associa-tions with Hic-5 (CS).; PMID 16803896)
- PPP2CB -- SLC6A4 (Binding PPP2CB ---- SLC6A4; 18445122 The simplest scenario (Figure 3) consistent with the existing data thus involves SERT/PP2Ac associa-tions that are enriched in plasma membrane domains containing active SERT, whereas less active SERT pools and inactivated (and possibly recycling) SERTs beingrelatively deficient in SERT/PP2Ac complexes. 15728187 We speculate that p38 MAPKmay either augment or stabilize SERT/PP2Ac associations, or,alternatively, p38 MAPK may enhance PP2A activity withinmembrane-resident, transporter-phosphatase complexes.; PMID 18445122, 15728187)
- NOS1 -- SLC6A4 (Binding NOS1 ---- SLC6A4; Evidence of a functional nNOS/SERT association is evident in brain, and synaptosomal 5-HT transport assays using nNOS / mice display increased SERT activity and plasma membrane expression.; PMID 18445122)
- TDO2 -- SLC6A4 (Binding SLC6A4 ---- TDO2; 19179283 Traitsinfluenced by interactions of Slc6a4 and Tph2 variants are prov ided in Table S2 (independent Tph2 -associated traits are pre sented in Table S3 ). CONTEXT{11012153}; PMID 19179283)
- TPH2 leads to serotonin (MolSynthesis TPH2 ---> serotonin; Zhang X, Beaulieu JM, Sotnikova TD, Gainetdinov RR, Caron MG (2004) Tryptophan hydroxylase-2 controls brain serotonin synthesis.; PMID 19179283)
- MAPK14 needs anisomycin (dashed line; Regulation anisomycin --+> MAPK14; Anisomycin, a protein synthesis inhibitor derived from Streptomyces griseolus , has been shown to trigger p38 MAPK phosphorylation in a variety of cells, including neutro-phils (55), mast cells (37), and myocardial cells (56).; PMID 15728187)
- anisomycin leads to SB 203580 (MolSynthesis anisomycin --+> SB 203580; In the experiments shown, RBL-2H3 cellswere treated with vehicle, NECA, or anisomycin (0.5 and 1.0 M ) for 5 min in KRH assay buffer in the absence/presence of the p38 MAPK inhibitor, SB203580.; PMID 15728187)
- SLC5A7 needs ACHE (Expression ACHE --+> SLC5A7; However, AChE / mice did show a dramatic increase in CHT expression.; PMID 14645660)
- TH needs reserpine (dashed line; Regulation reserpine --+> TH; Reserpine selectively increases tyrosine hydroxylase and dopaminebeta-hydroxylase enzyme protein in central noradrenergic neurons.; PMID 14566944)
- DBH needs reserpine (dashed line; Regulation reserpine --+> DBH; Reserpine selectively increases tyrosine hydroxylase and dopaminebeta-hydroxylase enzyme protein in central noradrenergic neurons.; PMID 14566944)
- UNC13B -- SYN1 (Binding SYN1 ---- UNC13B; In particular, Munc13 binds to SYN1A and is responsible for phorbol ester-mediated enhancements in neurotransmission ( Betz et al., 1998 ).; PMID 17188889)
- SYN1 -- SLC6A4 (Binding SLC6A4 ---- SYN1; 18445122 Possibly, asSung et al. have proposed for NET, Syn1A associations with SERT dictate whether the transporter contributes to membrane excitability and/or whether the transporterenters a higher capacity 5-HT transport mode (Figure 3).; PMID 18445122)
- SYN1 leads to epinephrine (Mol Transport SYN1 ---> epinephrine; SYN1A influenced NE transport only in the prese nce of Ca 2+ in brain cortical synaptosomes.; PMID 17188889)
- RBL2 leads to serotonin (MolTransport RBL2 ---> serotonin; Results Activation of ARs in RBL-2 H3 Cells Induces an Increase in 5-HT Uptake that Is Enhanced by Sildenafil.; PMID 15155839)
- STX1A -- SLC6A1 (Binding SLC6A1 ---- STX1A; 12629174 Moreover, evidence has been gathered thatsyntaxin 1A forms physical complexes with the NET homologuesGAT1 and GLYT1 (Beckman et al., 1998; Geerlings et al., 2000).In particular, the GAT1 GABA transporters interact with syn-taxin 1A in a phorbol ester-sensitive manner, with evidence thatmultiple PKC-linked receptors can trigger GAT1 redistributionand syntaxin 1A/GAT1 complex disassembly.; PMID 12629174)
- STX1A inhibits SLC6A1 (dashed line; Regulation STX1A ---| SLC6A1; 12629174 Because BoNT/C1 signifi-cantly diminishes GAT1 surface levels, a greater fraction of totalGAT1 proteins may be inhibited constitutively at the plasmamembrane by syntaxin 1A, whereas NET resides mainly intracel-lular, awaiting SNARE-dependent trafficking to the plasmamembrane.; PMID 12629174)
- STX1A leads to noradrenaline (MolTransport STX1A ---> noradrenaline; Results NET-mediated NE transport requires syntaxin 1A To evaluate the syntaxin 1A dependence of NET-mediated NEtransport, we established hNET stably transfected CAD cells(CADhNET) and examined whether antisense oligonucleotide-mediated suppression of syntaxin 1A synthesis would influenceNE transport.; PMID 12629174)
- STX1A leads to 4-Aminobutanoic acid (Mol Transport STX1A ---> 4-Aminobutanoic acid; Wang D, Deken SL, Whitworth TL, and Quick MW (2003) Syntaxin 1A inhibits GABA flux, efflux, and exchange mediated by the rat brain GABA transporter GAT1.; PMID 17032905)
- AMPH inhibits SLC6A3 (Expression AMPH ---| SLC6A3; 17032905 In heterologous expression systems and in ex vivo preparations, AMPH exposure diminishes plasma membrane expression of DAT proteins (Saunders et al., 2000; Gulley et al., 2002; Chi and Reith, 2003).; PMID 17032905)
- AMPH leads to dopamine (MolSynthesis AMPH ---> dopamine; Notably, when examined in rodents, BOLD responses to AMPH are linearly correlated with AMPHinduced changes in extracellular DA levels within thestriatum [54,55].; PMID 17941718)
- AMPH leads to dopamine (17941718 Here we show that pharmacological manipulation of the PI3K signaling pathway caused by hypoinsulinemic conditions or selective pharmacological inhibition/activation of PI3K dramatically regulates the ability of AMPH to evokeDAT-mediated DA release in the striatum, as determined byHSCA. 18614672 C , D , Representative traces illustrating AMPH evoked DA release in hDAT cells (black) is blocked by 10 M MPH ( C )o r1 0 M cocaine ( D ), whereas 10 M AMPH blocks basal DA efflux in hDAT A559V cells (red) with no further reductions evident with addition of MPH or cocaine.; PMID 17941718, 18614672)
- AMPH leads to noradrenaline (Mol Transport AMPH ---> noradrenaline; AMPH induces NE efflux and may also regulate transporter trafficking.; PMID 17032905)
- AMPH leads to SYN1 (dashed line; Regulation AMPH ---> SYN1; Here, we demonstrate that AMPH stimulation of CAMKII stabilizes an hNET/SYN1A complex.; PMID 17032905)
- SLC6A3 leads to dopamine (Mol Transport SLC6A3 ---> dopamine; 18614672 Interestingly,a study examining engineered proline-to-alanine substitutions inTM12 of the rat DAT documented an increased V max for DA efflux (Itokawa et al., 2002).; PMID 18614672)
- SCAMP2 -- SLC6A4 (Binding SCAMP2 ---- SLC6A4; 18445122 After confirmation of a native SCAMP2/SERT complex in glutathione S-transferase pull-down assays, these inves-tigators documented a decreased V max of 5-HT transport wh en S CA MP 2 an d S E RT we re c oe x p re s se d in t ra n sf e c te d ce ll s .; PMID 18445122)

Members (32): TSC2, SCAMP2, RBL2, AMPH, STX1A, SYN1, NECTIN2, TNF, SLC5A7, FBXO32, SLC6A2, ITGB3, CDC25C, NOS1, ACHE, DBH, TDO2, TNFRSF11B, AGT, SLC6A3, TPH2, HRH3, MAPK14, TGFB1I1, SLC6A1, IL1R1, UNC13B, ADORA2A, TH, PPP2CB, IL1B, SLC6A4

Compounds: HEPES (CAS 7365-45-9), reserpine (CAS 50-55-5), noradrenaline (CAS 51-41-2), anisomycin (CHEBI:338412), SB 203580 (CAS 152121-47-6), dopamine (CAS 51-61-6), epinephrine (CAS 51-43-4), 4-Aminobutanoic acid (CAS 56-12-2), catecholamines (CHEBI:33567), serotonin (CAS 50-67-9), Hemicholinium-3 (CAS 312-45-8), Phorbol ester (CAS 16561-29-8), citalopram (CAS 59729-33-8), L-tryptophan (CAS 73-22-3)

This is the pathway: Monoamine transport
Bos taurus pathway, WikiPathways WP3118
This pathway was inferred from Homo sapiens pathway WP727 with a 100.0% conversion rate.
Classified as: monoamine transport pathway

Notes on components:
- TSC2: tuberous sclerosis 2
- SCAMP2: secretory carrier membrane protein 2
- RBL2: retinoblastoma-like 2 (p130)
- STX1A: syntaxin 1A (brain)
- PVRL2 (NECTIN2): poliovirus receptor-related 2 (herpesvirus entry mediator B)
- TNF: tumor necrosis factor
- SLC5A7: solute carrier family 5 (choline transporter), member 7
- FBXO32: F-box protein 32
- SLC6A2: solute carrier family 6 (neurotransmitter transporter, noradrenalin), member 2
- INTB3 (ITGB3): integrin, beta 3 (platelet glycoprotein IIIa, antigen CD61)
- CDC25C: cell division cycle 25 homolog C (S. pombe)
- NOS1: nitric oxide synthase 1 (neuronal)
- ACHE: acetylcholinesterase (Yt blood group)
- DBH: dopamine beta-hydroxylase (dopamine beta-monooxygenase)
- TDO2: tryptophan 2,3-dioxygenase
- TNFRSF11B: tumor necrosis factor receptor superfamily, member 11b (osteoprotegerin)
- AGT: angiotensinogen (serpin peptidase inhibitor, clade A, member 8)
- SLC6A3: solute carrier family 6 (neurotransmitter transporter, dopamine), member 3
- TPH2: tryptophan hydroxylase 2
- HRH3: histamine receptor H3
- MAPK14: mitogen activated protein kinase 14
- TGFB1I1: transforming growth factor beta 1 induced transcript 1
- SLC6A1: solute carrier family 6 (neurotransmitter transporter, GABA), member 1
- IL1R1: interleukin 1 receptor, type I
- UNC13B: unc-13 homolog B (C. elegans)
- ADORA2A: adenosine A2a receptor
- TH: tyrosine hydroxylase
- PPP2CB: protein phosphatase 2 (formerly 2A), catalytic subunit, beta isoform
- IL1B: interleukin 1 beta
- SLC6A4: solute carrier family 6 (neurotransmitter transporter, serotonin), member 4
References:
- Volpicelli-Daley LA et al. (2003) Altered striatal function and muscarinic cholinergic receptors in acetylcholinesterase knockout mice. Mol Pharmacol. PMID 14645660
- Carneiro AM et al. (2009) Functional coding variation in recombinant inbred mouse lines reveals multiple serotonin transporter-associated phenotypes. Proc Natl Acad Sci U S A. PMID 19179283
- Sung U et al. (2003) A regulated interaction of syntaxin 1A with the antidepressant-sensitive norepinephrine transporter establishes catecholamine clearance capacity. J Neurosci. PMID 12629174
- Carneiro AM et al. (2008) Interactions between integrin alphaIIbbeta3 and the serotonin transporter regulate serotonin transport and platelet aggregation in mice and humans. J Clin Invest. PMID 18317590
- Miner LH et al. (2003) Ultrastructural localization of the norepinephrine transporter in superficial and deep layers of the rat prelimbic prefrontal cortex and its spatial relationship to probable dopamine terminals. J Comp Neurol. PMID 14566944
- Miner LH et al. (2006) Chronic stress increases the plasmalemmal distribution of the norepinephrine transporter and the coexpression of tyrosine hydroxylase in norepinephrine axons in the prefrontal cortex. J Neurosci. PMID 16452680
- Liprando LA et al. (2004) Ultrastructural interactions between terminals expressing the norepinephrine transporter and dopamine neurons in the rat and monkey ventral tegmental area. Synapse. PMID 15103690
- Hahn MK et al. (2007) The functional impact of SLC6 transporter genetic variation. Annu Rev Pharmacol Toxicol. PMID 17067279
- Sung U et al. (2005) Proteomic analysis of human norepinephrine transporter complexes reveals associations with protein phosphatase 2A anchoring subunit and 14-3-3 proteins. Biochem Biophys Res Commun. PMID 15963952
- Savchenko V et al. (2003) Cell surface trafficking of the antidepressant-sensitive norepinephrine transporter revealed with an ectodomain antibody. Mol Cell Neurosci. PMID 14697674
- Williams JM et al. (2007) Hypoinsulinemia regulates amphetamine-induced reverse transport of dopamine. PLoS Biol. PMID 17941718
- Mazei-Robison MS et al. (2008) Anomalous dopamine release associated with a human dopamine transporter coding variant. J Neurosci. PMID 18614672
- Dipace C et al. (2007) Amphetamine induces a calcium/calmodulin-dependent protein kinase II-dependent reduction in norepinephrine transporter surface expression linked to changes in syntaxin 1A/transporter complexes. Mol Pharmacol. PMID 17032905
- Sung U et al. (2007) Calcium-dependent interactions of the human norepinephrine transporter with syntaxin 1A. Mol Cell Neurosci. PMID 17188889
- Carneiro AM et al. (2006) Serotonin-, protein kinase C-, and Hic-5-associated redistribution of the platelet serotonin transporter. J Biol Chem. PMID 16803896
- Hoard JL et al. (2008) Cholinergic neurons of mouse intrinsic cardiac ganglia contain noradrenergic enzymes, norepinephrine transporters, and the neurotrophin receptors tropomyosin-related kinase A and p75. Neuroscience. PMID 18674600
- Tamminga CA et al. . PMID 12361670
- Zhu CB et al. (2005) p38 MAPK activation elevates serotonin transport activity via a trafficking-independent, protein phosphatase 2A-dependent process. J Biol Chem. PMID 15728187
- Prasad HC et al. (2005) Human serotonin transporter variants display altered sensitivity to protein kinase G and p38 mitogen-activated protein kinase. Proc Natl Acad Sci U S A. PMID 16055563
- Iwamoto H et al. (2006) Na+, Cl-, and pH dependence of the human choline transporter (hCHT) in Xenopus oocytes: the proton inactivation hypothesis of hCHT in synaptic vesicles. J Neurosci. PMID 17005849
- Zhu CB et al. (2004) Adenosine receptor, protein kinase G, and p38 mitogen-activated protein kinase-dependent up-regulation of serotonin transporters involves both transporter trafficking and activation. Mol Pharmacol. PMID 15155839
- Zhu CB et al. (2006) The proinflammatory cytokines interleukin-1beta and tumor necrosis factor-alpha activate serotonin transporters. Neuropsychopharmacology. PMID 16452991
- Steiner JA et al. (2008) Going with the flow: trafficking-dependent and -independent regulation of serotonin transport. Traffic. PMID 18445122
- Hahn MK et al. (2003) A mutation in the human norepinephrine transporter gene (SLC6A2) associated with orthostatic intolerance disrupts surface expression of mutant and wild-type transporters. J Neurosci. PMID 12805287
- Hahn MK et al. (2002) Monoamine transporter gene structure and polymorphisms in relation to psychiatric and other complex disorders. Pharmacogenomics J. PMID 12196911
- Jayanthi LD et al. (2005) Evidence for biphasic effects of protein kinase C on serotonin transporter function, endocytosis, and phosphorylation. Mol Pharmacol. PMID 15774771